ADAM23 protein (gene ADAM23, UniProt A4FUX7, BMDBP02512)

Organism: Bos taurus
Type: enzyme
General function: Involved in metalloendopeptidase activity

Associated metabolites:
Zinc